# Genome polyprotein (UniProt P27913, HMDBP14384)

Organism: Dengue virus 1 Jamaica/CV1636/1977
Specific function: Plays a role in virus budding by binding to the cell membrane and gathering the viral RNA into a nucleocapsid that forms the core of a mature virus particle. During virus entry, may induce genome penetration into the host cytoplasm after hemifusion induced by the surface proteins. Can migrate to the cell nucleus where it modulates host functions. Overcomes the anti-viral effects of host EXOC1 by sequestering and degrading the latter through the proteasome degradation pathway.Inhibits RNA silencing by interfering with host Dicer.Prevents premature fusion activity of envelope proteins in trans-Golgi by binding to envelope protein E at pH6.0. After virion release in extracellular space, gets dissociated from E dimers.Acts as a chaperone for envelope protein E during intracellular virion assembly by masking and inactivating envelope protein E fusion peptide. prM is the only viral peptide matured by host furin in the trans-Golgi network probably to avoid catastrophic activation of the viral fusion activity in acidic GolGi compartment prior to virion release. prM-E cleavage is inefficient, and many virions are only partially matured. These uncleaved prM would play a role in immune evasion.May play a role in virus budding. Exerts cytotoxic effects by activating a mitochondrial apoptotic pathway through M ectodomain. May display a viroporin activity.Binds to host cell surface receptor and mediates fusion between viral and cellular membranes. Envelope protein is synthesized in the endoplasmic reticulum in the form of heterodimer with protein prM. They play a role in virion budding in the ER, and the newly formed immature particle is covered with 60 spikes composed of heterodimer between precursor prM and envelope protein E. The virion is transported to the Golgi apparatus where the low pH causes dissociation of PrM-E heterodimers and formation of E homodimers. prM-E cleavage is inefficient, and many virions are only partially matured. These uncleaved prM would play a role in immune evasion.Involved in immune evasion, pathogenesis and viral replication. Once cleaved off the polyprotein, is targeted to three destinations: the viral replication cycle, the plasma membrane and the extracellular compartment. Essential for viral replication. Required for formation of the replication complex and recruitment of other non-structural proteins to the ER-derived membrane structures. Excreted as a hexameric lipoparticle that plays a role against host immune response. Antagonizing the complement function. Binds to the host macrophages and dendritic cells. Inhibits signal transduction originating from Toll-like receptor 3 (TLR3).Disrupts the host endothelial glycocalyx layer of host pulmonary microvascular endothelial cells, inducing degradation of sialic acid and shedding of heparan sulfate proteoglycans. NS1 induces expression of sialidases, heparanase, and activates cathepsin L, which activates heparanase via enzymatic cleavage. These effects are probably linked to the endothelial hyperpermeability observed in severe dengue disease.
Domains: Flavi_capsid (PF01003), Flavi_glycop_C (PF02832), Flavi_glycoprot (PF00869), Flavi_M (PF01004), Flavi_propep (PF01570)

## Gene Ontology
Biological process: fusion of virus membrane with host endosome membrane; clathrin-dependent endocytosis of virus by host cell; virion attachment to host cell
Cellular component: host cell nucleus; integral to membrane; host cell endoplasmic reticulum membrane; virion membrane; viral envelope; host cell perinuclear region of cytoplasm; extracellular region; viral nucleocapsid
Molecular function: structural molecule activity; protein dimerization activity

## References
PMID 2738579